Angiotensin (1-7) (cpd14581) in ModelSEED biochemistry

formula C41H62N12O11, charge 0, mass 0.0; SMILES CC[C@H](C)[C@H](NC(=O)[C@H](Cc1ccc(O)cc1)NC(=O)[C@@H](NC(=O)[C@H](CCCNC(N)=[NH2+])NC(=O)[C@@H]([NH3+])CC(=O)[O-])C(C)C)C(=O)N[C@@H](Cc1cnc[nH]1)C(=O)N1CCC[C@H]1C(=O)[O-]; InChIKey PVHLMTREZMEJCG-GDTLVBQBSA-N

Synonyms: Asp-Arg-Val-Tyr-Ile-His-Pro; angiotensin-(1-7); angiotensin-1-7

KEGG C15850; MetaCyc CPD-12083; ChEBI 58922

Formed in:
- H2O + Angiotonin <=> L-Phenylalanine + Angiotensin (1-7) (rxn16377, EC 3.4.17.23)
- H2O [inside] + ATP [inside] + Angiotensin (1-7) [outside] => ADP [inside] + Phosphate [inside] + H+ [inside] + Angiotensin (1-7) [inside] (rxn18634, EC 3.6.3.23)
- H2O + Angiotensin (1-9) <=> Angiotensin (1-7) + L-phenylalanyl-L-histidine (rxn55485)
Consumed in:
- H2O + Angiotensin (1-7) <=> Angiotensin (1-5) + L-histidyl-L-proline (rxn55486)